Regulon: PrpR regulon
Species: Oceanospirillum sp. MED92
Database: RegPrecise 3
Biological process: Methylcitrate utilization
Effector: 2-methylcitrate
Regulator family: GntR/Others
Regulator locus tag: MED92_04442
Regulog: PrpR - Oceanospirillales/Alteromonadales
Regulator type: Transcription factor
Regulation mode: repressor
Size: 5 genes in 2 operons
Method: comparative genomics reconstruction; positions are relative to the first gene's start codon

Regulated operons:
Operon prpR-prpB-prpC-acnD
  Sites: TGTGTTGACAAT at -93 (score 4.1); ATTGTCGACAAT at -21 (score 5.8)
  prpR (MED92_04442): Propionate catabolism transcriptional regulator, GntR family
  prpB (MED92_04447): Methylisocitrate lyase (EC 4.1.3.30)
  prpC (MED92_04452): 2-methylcitrate synthase (EC 2.3.3.5)
  acnD (MED92_04457): Aconitate hydratase, predicted 2-methylcitrate dehydratase FeS dependent (EC 4.2.1.79)
Operon prpE
  Sites: ATTGTCGACAAT at -222 (score 5.8); ACTGTCTACAAT at -71 (score 4.6)
  prpE (MED92_10499): Propionyl-CoA synthetase (EC 6.2.1.17)
